Relations of Homo sapiens peptidylproline (omega=180) in HumanCyc, through Pathway Commons
The pairs below are inferred automatically from reactions and complexes. Any citations are for those, not for the pair itself.

peptidylproline (omega=180) is used to produce peptidylproline (omega=0).